MNXR131672: serine-type D-Ala-D-Ala carboxypeptidase

Reaction: D-alanine (MNXM1105731) + Nalpha-Acetyl-L-Lys-D-Ala (MNXM164997) = Nalpha-Acetyl-L-Lys-D-Ala-D-Ala (MNXM168662) + H2O (WATER)
Not balanced or not checked.
Compounds:
- D-alanine (MNXM1105731; chebi:57416), C3H7NO2, charge 0, SMILES C[C@@H]([NH3+])C(=O)[O-]
- Nalpha-Acetyl-L-Lys-D-Ala (MNXM164997; sabiorkM:28259)
- Nalpha-Acetyl-L-Lys-D-Ala-D-Ala (MNXM168662; sabiorkM:28260)
- H2O (WATER; mnx:WATER), H2O, charge 0, SMILES [H]O[H]
EC numbers: 3.4.16.4 (serine-type D-Ala-D-Ala carboxypeptidase)

The same reaction in each source database:
- SABIO-RK 13006: H2O + Nalpha-Acetyl-L-Lys-D-Ala-D-Ala = D-Alanine + Nalpha-Acetyl-L-Lys-D-Ala
